AMP biosynthesis via salvage pathway in Clostridium kluyveri (strain NBRC 12016)

Class: Purine metabolism

Sub-pathway: AMP from ADP
Step 1 of 1: Adenylate kinase, gene adk (CKR_0204), UniProt B9DYD0, EC 2.7.4.3
  AMP + ATP = 2 ADP [RHEA:12973]
  Location: Cytoplasm
  Function: Catalyzes the reversible transfer of the terminal phosphate group between ATP and AMP. Plays an important role in cellular energy homeostasis and in adenine nucleotide metabolism.
  Evidence for the pathway: by sequence model

Sub-pathway: AMP from adenine
Step 1 of 1: Adenine phosphoribosyltransferase, gene apt (CKR_2772), UniProt B9E5P8, EC 2.4.2.7
  AMP + diphosphate = 5-phospho-alpha-D-ribose 1-diphosphate + adenine [RHEA:16609]
  Location: Cytoplasm
  Function: Catalyzes a salvage reaction resulting in the formation of AMP, that is energically less costly than de novo synthesis.
  Evidence for the pathway: by sequence model
